MNXR205531: reaction in the MetaNetX namespace

Reaction: Cholest-5-En-3B-Yl (9Z-Heptadecenoate) + H2O = cholesterol + (10Z)-heptadecenoic acid
Mass and charge balanced.

The same reaction in each source database:
- VMH HMR_3549: Water + Cholest-5-En-3B-Yl (9Z-Heptadecenoate) => h + cholesterol + 10Z-Heptadecenoic acid
- VMH HMR_3695: Water + Cholest-5-En-3B-Yl (9Z-Heptadecenoate) => h + cholesterol + 10Z-Heptadecenoic acid
